Reaction: a [methyl-Co(III) methylamine-specific corrinoid protein] (MNXM12255) + NH4(+) (MNXM729302) = H(+) (MNXM1) + methylamine (MNXM255) + a [Co(I) methylamine-specific corrinoid protein] (MNXM8886)
Mass and charge balanced.

The same reaction in each source database:
- MetaCyc: methylamine + a [Co(I) methylamine-specific corrinoid protein] + H+ => a [methyl-Co(III) methylamine-specific corrinoid protein] + ammonium
- ModelSEED: H+ + Methanamine + MtmC-Proteins = NH3 + Methylated-MtmC-Proteins

Names: methylamine-corrinoid protein Co-methyltransferase; RXN-8098.c; [methylamine--corrinoid protein] Co-methyltransferase
EC numbers: 2.1.1.248 ([methylamine--corrinoid protein] Co-methyltransferase)
Source identifiers: MetaCyc RXN-8098, ModelSEED rxn24608
MetaNetX MNXR122139
